ModelSEED biochemistry: EC 6.2.1 (part 1 of 3)

307 reactions.

rxn01613 | trans-Cinnamate:CoA ligase (AMP-forming) | ATP + CoA + (E)-Cinnamate <=> PPi + AMP + Cinnamoyl-CoA | EC 6.2.1.-, 6.2.1.12; KEGG R02255; MetaCyc RXN-2001; Rhea 64788, 64789, 64790, 64791
rxn01946 | 4-Hydroxyphenylacetate:CoA ligase (AMP-forming) | ATP + CoA + 4-Hydroxyphenylacetate <=> PPi + AMP + 4-Hydroxyphenylacetyl-CoA | EC 6.2.1.-; dG'0 -2.8 +/- 0.4 kcal/mol (eQuilibrator); KEGG R02699; BiGG PACCOAL2; also called phenylacetate-CoA ligase (hydroxyphenylacetate)
rxn03751 | 2,4-dichlorobenzoate:CoA ligase | ATP + CoA + 2,4-Dichlorobenzoate <=> PPi + AMP + 2,4-Dichlorobenzoyl-CoA | EC 6.2.1.-; KEGG R05451; MetaCyc RXN-16776
rxn03752 | benzoyl acetate: CoA ligase | ATP + CoA + Benzoyl acetate <=> PPi + AMP + Benzoyl acetyl-CoA | EC 6.2.1.-; dG'0 -2.8 +/- 0.4 kcal/mol (eQuilibrator); KEGG R05452; MetaCyc RXN-1304
rxn03896 | R05620 | ATP + CoA + Hexahydrobenzoic acid <=> PPi + AMP + Cyclohexane-1-carboxyl-CoA | EC 6.2.1.-; dG'0 -2.8 +/- 0.4 kcal/mol (eQuilibrator); KEGG R05620
rxn04235 | perillic acid:CoA ligase (ADP-forming) | ATP + CoA + Perillic acid <=> ADP + Phosphate + Perillyl-CoA | EC 6.2.1.-; dG'0 0.7 +/- 0.4 kcal/mol (eQuilibrator); KEGG R06367
rxn04236 | perillic acid:CoA ligase (AMP-forming) | ATP + CoA + Perillic acid <=> PPi + AMP + Perillyl-CoA | EC 6.2.1.-; dG'0 -2.8 +/- 0.4 kcal/mol (eQuilibrator); KEGG R06368; MetaCyc RXN-20141
rxn04262 | (3R)-3-isopropenyl-6-oxoheptanoate:CoA ligase (ADP-forming) | ATP + CoA + (3R)-3-Isopropenyl-6-oxoheptanoate <=> ADP + Phosphate + (3R)-3-Isopropenyl-6-oxoheptanoyl-CoA | EC 6.2.1.-; dG'0 0.7 +/- 0.4 kcal/mol (eQuilibrator); KEGG R06396; MetaCyc RXN-9406
rxn04263 | R06397 | (3S)-3-Isopropenyl-6-oxoheptanoate => (3S)-3-Isopropenyl-6-oxoheptanoyl-CoA | EC 6.2.1.-; KEGG R06397; not balanced as written (MI:C:21/H:31/N:7/O:15/P:3/S:1|CI:-3)
rxn04272 | cis-2-Methyl-5-isopropylhexa-2,5-dienoate-CoA ligase | Phosphate + AMP + cis-2-Methyl-5-isopropylhexa-2,5-dienoyl-CoA => ATP + CoA + cis-2-Methyl-5-isopropylhexa-2,5-dienoic acid | EC 6.2.1.-; not balanced as written (MI:O:-3/P:-1|CI:1)
rxn04273 | trans-2-Methyl-5-isopropylhexa-2,5-dienoate-CoA ligase | Phosphate + AMP + trans-2-Methyl-5-isopropylhexa-2,5-dienoyl-CoA => ATP + CoA + trans-2-Methyl-5-isopropylhexa-2,5-dienoic acid | EC 6.2.1.-; not balanced as written (MI:O:-3/P:-1|CI:1)
rxn04373 | (3R)-3-isopropenyl-6-oxoheptanoate:CoA ligase (AMP-forming) | ATP + CoA + (3R)-3-Isopropenyl-6-oxoheptanoate <=> PPi + AMP + (3R)-3-Isopropenyl-6-oxoheptanoyl-CoA | EC 6.2.1.-; dG'0 -2.8 +/- 0.4 kcal/mol (eQuilibrator); KEGG R06515
rxn04562 | R06731 | AMP + Pseudoecgonyl-CoA => ATP + CoA + Pseudoecgonine | EC 6.2.1.-; KEGG R06731; not balanced as written (MI:H:-1/O:-7/P:-2|CI:3)
rxn04753 | R06944 | ATP + CoA + Adipate <=> PPi + AMP + Adipyl-CoA | EC 6.2.1.-; dG'0 -3.2 +/- 1.6 kcal/mol (dGPredictor); KEGG R06944; also called dicarboxylate acyl coa transferase (c6:0)
rxn05125 | N-Methylanthranilate:CoA ligase (AMP-forming) | ATP + CoA + N-Methylanthranilate <=> PPi + AMP + N-Methylanthraniloyl-CoA | EC 6.2.1.-, 6.2.1.32; dG'0 -2.8 +/- 0.4 kcal/mol (eQuilibrator); KEGG R07416; MetaCyc RXN-9504
rxn07101 | perillic acid:CoA ligase (ADP-forming) | ATP + CoA + Perillic acid <=> ADP + Phosphate + Perillyl-CoA | EC 6.2.1.-; dG'0 0.7 +/- 0.4 kcal/mol (eQuilibrator); KEGG R06367; obsolete duplicate of rxn04235
rxn07102 | perillic acid:CoA ligase (AMP-forming) | ATP + CoA + Perillic acid <=> PPi + AMP + Perillyl-CoA | EC 6.2.1.-; dG'0 -2.8 +/- 0.4 kcal/mol (eQuilibrator); KEGG R06368; MetaCyc RXN-20141; obsolete duplicate of rxn04236
rxn07619 | R07828 | ATP + CoA + Cyclopropanecarboxylate <=> ADP + Phosphate + Cyclopropanecarboxyl-CoA | EC 6.2.1.-; dG'0 0.7 +/- 0.4 kcal/mol (eQuilibrator); KEGG R07828
rxn07677 | R07887 | ATP + CoA + OPC-8:0 <=> PPi + AMP + OPC8-CoA | EC 6.2.1.-; dG'0 -3.2 +/- 1.6 kcal/mol (dGPredictor); KEGG R07887; MetaCyc RXN-10695
rxn07877 | citronellyl-CoA ligase | ATP + CoA + Citronellate <=> PPi + AMP + Citronellyl-CoA | EC 6.2.1.-; dG'0 -2.8 +/- 0.4 kcal/mol (eQuilibrator); KEGG R08088
rxn11668 | cis-2-Methyl-5-isopropylhexa-2,5-dienoate-CoA ligase | ATP + CoA + cis-2-Methyl-5-isopropylhexa-2,5-dienoic acid <=> PPi + AMP + cis-2-Methyl-5-isopropylhexa-2,5-dienoyl-CoA | EC 6.2.1.-; dG'0 -2.8 +/- 0.4 kcal/mol (eQuilibrator); KEGG R06409
rxn11669 | trans-2-Methyl-5-isopropylhexa-2,5-dienoate-CoA ligase | ATP + CoA + trans-2-Methyl-5-isopropylhexa-2,5-dienoic acid <=> PPi + AMP + trans-2-Methyl-5-isopropylhexa-2,5-dienoyl-CoA | EC 6.2.1.-; dG'0 -2.8 +/- 0.4 kcal/mol (eQuilibrator); KEGG R06410
rxn15859 | L-glutamate:[acyl-carrier protein] ligase (ADP-forming) | ATP + L-Glutamate + ACP <=> ADP + Phosphate + gamma-L-Glutamyl-ACP | EC 6.2.1.-, 6.2.1.39; KEGG R08905; not balanced as written (MI:C:-11/H:-21/N:-2/O:-7/P:-1|CI:2)
rxn15860 | L-glutamate:4-aminobutyryl-[acp] ligase (ADP-forming) | ATP + L-Glutamate + GABA-ACP <=> ADP + Phosphate + gamma-L-Glutamyl-4-aminobutyryl-ACP | EC 6.2.1.-; KEGG R08906
rxn16139 | 4-hydroxybutyrate:CoA ligase (AMP-forming) | ATP + CoA + 4-Hydroxybutanoate <=> PPi + AMP + 4-Hydroxybutyryl-CoA | EC 6.2.1.-, 6.2.1.40; dG'0 -3.2 +/- 1.6 kcal/mol (dGPredictor); KEGG R09279; MetaCyc RXN-9092; Rhea 23128, 23129, 23130, 23131
rxn20027 | LCARNCOALIG-RXN.c | ATP + CoA + Carnitine <=> PPi + AMP + Carnitinyl-CoA | EC 6.2.1.-, 6.2.1.48; dG'0 -2.0 +/- 0.5 kcal/mol (eQuilibrator); MetaCyc LCARNCOALIG-RXN; Rhea 28514, 28515, 28516, 28517
rxn20741 | (4,5,5-trimethyl-2-oxocyclopent-3-enyl)acetyl-CoA synthase | ATP + CoA + 2-Oxo-delta3-4,5,5-trimethylcyclopentenylacetate <=> PPi + AMP + 2-Oxo-delta3-4,5,5-trimethylcyclopentenylacetyl-CoA | EC 6.2.1.-, 6.2.1.38; dG'0 -2.8 +/- 0.4 kcal/mol (eQuilibrator); KEGG R10003; MetaCyc R545-RXN; Rhea 33419, 33420, 33421, 33422; also called [(1R)-2,2,3-trimethyl-5-oxocyclopent-3-enyl]acetate:CoA ligase (AMP-forming)
rxn21057 | RXN-10695.x | ATP + CoA + OPC-8:0 <=> PPi + AMP + OPC8-CoA | EC 6.2.1.-; dG'0 -3.2 +/- 1.6 kcal/mol (dGPredictor); KEGG R07887; MetaCyc RXN-10695; obsolete duplicate of rxn07677
rxn22042 | sulfoacetate-CoA ligase (AMP-forming) | ATP + CoA + Sulfoacetate <=> PPi + AMP + Sulfoacetyl-CoA | EC 6.2.1.-; dG'0 -3.9 +/- 0.4 kcal/mol (eQuilibrator); MetaCyc RXN-11673
rxn22228 | citronellyl-CoA ligase | ATP + CoA + Citronellates <=> PPi + AMP + Citronellyl-CoA | EC 6.2.1.-; dG'0 -2.8 +/- 0.4 kcal/mol (eQuilibrator); MetaCyc RXN-11914
rxn22510 | butanoate:CoA ligase (AMP-forming) | ATP + CoA + IN-CHAIN-HYDROXY-FATTY-ACID <=> PPi + AMP + HYDROXY-ACYL-COA | EC 6.2.1.-; MetaCyc RXN-12184; not balanced as written (CPDFORMERROR)
rxn22511 | butanoate:CoA ligase (AMP-forming) | ATP + CoA + OMEGA-HYDROXY-FATTY-ACID <=> PPi + AMP + HYDROXY-ACYL-COA | EC 6.2.1.-; MetaCyc RXN-12185; not balanced as written (MI:C:-1/H:-4/O:-1|CI:-1)
rxn22818 | RXN-12359.c | ATP + CoA + Malonate <=> PPi + AMP + Malonyl-CoA | EC 6.2.1.-; dG'0 -4.4 +/- 0.4 kcal/mol (eQuilibrator); MetaCyc RXN-12359; Rhea 32139, 32140, 32141, 32142
rxn22819 | RXN-12360.c | ATP + H+ + Malonate + ACP <=> PPi + AMP + Malonyl-acyl-carrierprotein- | EC 6.2.1.-; MetaCyc RXN-12360
rxn23009 | 3-methylmercaptopropionyl-CoA ligase | ATP + CoA + 3-Methylthiopropionate <=> PPi + AMP + 3-S-methylthiopropionyl-CoA | EC 6.2.1.-, 6.2.1.44; dG'0 -2.8 +/- 0.4 kcal/mol (eQuilibrator); MetaCyc RXN-12571; Rhea 43052, 43053, 43054, 43055
rxn23176 | 3,24-dioxo-cholest-4-en-26-oate:CoA ligase | ATP + CoA + 3,24-dioxo-cholest-4-en-26-oate <=> PPi + AMP + 3,24-dioxocholest-4-en-26-oyl-CoA | EC 6.2.1.-; dG'0 -2.8 +/- 0.4 kcal/mol (eQuilibrator); MetaCyc RXN-12780
rxn23180 | 3-oxo-24-ethyl-cholest-4-en-26-oate:CoA ligase | ATP + CoA + 3-oxo-24-ethyl-cholest-4-en-26-oate <=> PPi + AMP + 3-oxo-24-ethyl-cholest-4-en-26-oyl-CoA | EC 6.2.1.-; dG'0 -2.8 +/- 0.4 kcal/mol (eQuilibrator); MetaCyc RXN-12785
rxn23473 | [BtrI acyl-carrier protein]--L-glutamate ligase | ATP + L-Glutamate + BtrI-Acyl-Carrier-Proteins <=> ADP + Phosphate + L-Glutamyl-BtrI-Acyl-Carrier-Prtoeins | EC 6.2.1.-; MetaCyc RXN-13213; also called BtrI--L-glutamate ligase
rxn23475 | 4-amino butanoyl-[BtrI acyl-carrier protein]--L-glutamate ligase | ATP + L-Glutamate + GABA-ACP <=> ADP + Phosphate + 4-gamma-glutamylamino-butanoyl-BtrI | EC 6.2.1.-, 6.2.1.39; MetaCyc RXN-13215
rxn25548 | RXN-9406.c | ATP + CoA + (3R)-3-Isopropenyl-6-oxoheptanoate <=> ADP + Phosphate + (3R)-3-Isopropenyl-6-oxoheptanoyl-CoA | EC 6.2.1.-; dG'0 0.7 +/- 0.4 kcal/mol (eQuilibrator); KEGG R06396; MetaCyc RXN-9406; also called (3R)-3-isopropenyl-6-oxoheptanoate:CoA ligase (ADP-forming); obsolete duplicate of rxn04262
rxn28496 | RXN-9808.c | ATP + CoA + 4 H+ + Indolebutyric acid <=> PPi + AMP + IBA-CoA | EC 6.2.1.-
rxn31666 | 4-Hydroxyphenylacetate:CoA ligase (AMP-forming) | ATP + CoA + 4-Hydroxyphenylacetate => ADP + PPi + AMP + 4-Hydroxyphenylacetyl-CoA | EC 6.2.1.-; not balanced as written (MI:C:10/H:12/N:5/O:10/P:2|CI:-3)
rxn31703 | Benzoyl acetate: CoA ligase | ATP + CoA + Benzoyl acetate => ADP + PPi + AMP + Benzoyl acetyl-CoA | EC 6.2.1.-; not balanced as written (MI:C:10/H:12/N:5/O:10/P:2|CI:-3)
rxn31721 | R06944_c | ATP + CoA + Adipate => ADP + PPi + AMP + Adipyl-CoA | EC 6.2.1.-; dG'0 -344.5 +/- 1.7 kcal/mol (dGPredictor); not balanced as written (MI:C:10/H:12/N:5/O:10/P:2|CI:-3)
rxn32519 | trans-Cinnamate:CoA ligase (AMP-forming) | H2O + Cinnamoyl-CoA => CoA + H+ + (E)-Cinnamate | EC 6.2.1.-
rxn32520 | trans-Cinnamate:CoA ligase (AMP-forming) | H2O + Cinnamoyl-CoA => CoA + H+ + (E)-Cinnamate | EC 6.2.1.-; obsolete duplicate of rxn32519
rxn40616 | unnamed reaction | ATP + CoA + 2-hydroxy-2-methylpropanoate <=> PPi + AMP + 2-hydroxy-2-methylpropanoyl-CoA | EC 6.2.1.M4; dG'0 -2.8 +/- 0.4 kcal/mol (eQuilibrator); MetaCyc RXN-17606
rxn40634 | unnamed reaction | ATP + Glycine + ACP <=> PPi + AMP | EC 6.2.1.ad; MetaCyc RXN-19459; not balanced as written (MI:C:-13/H:-26/N:-3/O:-8/P:-1/R:-1/S:-1|CI:1)
rxn40800 | unnamed reaction | ATP + L-Cysteine-Desulfurases + N-Alkylglycine <=> PPi + AMP + S-NEDD8-yl-NEDD8-E1-L-cysteine | EC 6.2.1.r; MetaCyc RXN-18742
rxn40870 | unnamed reaction | ATP + L-Cysteine + PchF <=> PPi + AMP | EC 6.2.1.aa; MetaCyc RXN-19468; not balanced as written (MI:C:-17/H:-32/N:-4/O:-9/P:-1/R:-2/S:-2|CI:-1)
rxn40880 | unnamed reaction | ATP + L-Glutamate + ACP <=> PPi + AMP + L-glutamyl-glutamyl-carrier-proteins | EC 6.2.1.ah; MetaCyc RXN-19482; not balanced as written (MI:C:3/H:4/N:1/O:1/R:1|CI:2)
rxn41003 | unnamed reaction | ATP + L-Alanine + ACP <=> PPi + AMP + L-alanyl-SfmA | EC 6.2.1.-; MetaCyc RXN-16724; not balanced as written (MI:C:3/H:4/N:1/O:1/R:1|CI:2)
rxn41860 | unnamed reaction | ATP + L-Threonine + ACP <=> PPi + AMP + L-Threonyl-Threonyl-Carrier-Proteins | EC 6.2.1.ab; MetaCyc RXN-19453; not balanced as written (MI:C:3/H:4/N:1/O:1/R:1|CI:2)
rxn41961 | unnamed reaction | ATP + CoA + SALC <=> PPi + AMP + 2-hydroxybenzoyl-CoA | EC 6.2.1.ak; dG'0 -2.8 +/- 0.4 kcal/mol (eQuilibrator); MetaCyc RXN-19845; Rhea 61668, 61669, 61670, 61671
rxn42176 | unnamed reaction | ATP + Arachidic acid + ACP <=> PPi + AMP + Arachidoyl-ACPs | EC 6.2.1.v; MetaCyc RXN-18547; not balanced as written (MI:C:3/H:4/N:1/O:1/R:1|CI:2)
rxn42451 | unnamed reaction | ATP + SALC + PchE <=> PPi + AMP | EC 6.2.1.z; MetaCyc RXN-19470; not balanced as written (MI:C:-21/H:-30/N:-3/O:-10/P:-1/R:-2/S:-1)
rxn42802 | unnamed reaction | ATP + CoA + 2,4,6-trimethyl-tetracosanoate <=> PPi + AMP + 2,4,6-trimethyl-tetracosyl-CoA | EC 6.2.1.M2; dG'0 -2.8 +/- 0.4 kcal/mol (eQuilibrator); MetaCyc RXN-17256
rxn43423 | unnamed reaction | ATP + Palmitate + ACP <=> PPi + AMP | EC 6.2.1.y; MetaCyc RXN-18541; not balanced as written (MI:C:-27/H:-52/N:-2/O:-8/P:-1/R:-1/S:-1|CI:2)
rxn43564 | unnamed reaction | ATP + L-Alanine + ACP <=> PPi + AMP + L-alanyl-alanyl-carrier-protein | EC 6.2.1.ag; MetaCyc RXN-19480; not balanced as written (MI:C:3/H:4/N:1/O:1/R:1|CI:2)
rxn43755 | unnamed reaction | ATP + CoA + Marinolic-Acids <=> PPi + AMP + Marinoloyl-Coa | EC 6.2.1.w; MetaCyc RXN-19844
rxn44241 | unnamed reaction | ATP + 2,3-Dihydroxybenzoate + ACP <=> PPi + AMP + H+ + 2,3-dihydroxybenzoate-VibB | EC 6.2.1.ac; MetaCyc RXN-19445, RXN-19447, RXN-19448, RXN-19450; not balanced as written (CI:1)
rxn44342 | unnamed reaction | ATP + L-Tryptophan + ACP <=> PPi + AMP + Trp-Tryptophanyl-Carrier-Proteins | EC 6.2.1.af; MetaCyc RXN-17146; not balanced as written (MI:C:3/H:4/N:1/O:1/R:1|CI:2)
rxn44920 | unnamed reaction | ATP + Protocatechuate + Holo-Aryl-Carrier-Proteins <=> PPi + AMP + 34-DHB-AsbD-Proteins | EC 6.2.1.ai; MetaCyc RXN-19494
rxn45355 | unnamed reaction | ATP + L-Serine + ACP <=> PPi + AMP + Seryl-EntF | EC 6.2.1.ae; MetaCyc RXN-19474; not balanced as written (MI:C:3/H:4/N:1/O:1/R:1|CI:2)
rxn46479 | unnamed reaction | ATP + CoA + 4-Hydroxybutanoate <=> ADP + Phosphate + 4-Hydroxybutyryl-CoA | EC 6.2.1.x; dG'0 -0.3 +/- 1.5 kcal/mol (dGPredictor); MetaCyc RXN-18387; Rhea 58896, 58897, 58898, 58899
rxn48395 | unnamed reaction | ATP + L-Arginine + ACP <=> PPi + AMP + L-arginyl-arginyl-carrier-proteins | EC 6.2.1.aj; MetaCyc RXN-19500; not balanced as written (MI:C:3/H:4/N:1/O:1/R:1|CI:2)
rxn00175 | Acetate:CoA ligase (AMP-forming) | ATP + CoA + Acetate <=> PPi + AMP + Acetyl-CoA | EC 6.2.1.1; dG'0 -1.4 +/- 0.5 kcal/mol (openTECR); KEGG R00235; MetaCyc ACETATE--COA-LIGASE-RXN; BiGG ACS, ACS1, ACSm, ACSp, ACSr; Rhea 23176, 23177, 23178, 23179; also called Acetate thiokinase; Acetyl-CoA synthase; Acetyl-CoA synthetase; Acetyl-activating enzyme
rxn00176 | acetyl adenylate:CoA acetyltransferase | CoA + Acetyl adenylate => AMP + Acetyl-CoA + H+ | EC 6.2.1.1; KEGG R00236; also called Acetyl adenylate:CoA ligase (AMP-forming); acetyl-CoA synthetase (acetate-CoA ligase), putative
rxn00226 | ATP:acetate adenylyltransferase | PPi + Acetyl adenylate => ATP + Acetate + H+ | EC 6.2.1.1; KEGG R00316; Rhea 58136, 58137, 58138, 58139; also called acetyl-CoA synthetase (acetate-CoA ligase), putative
rxn00674 | Propanoate:CoA ligase (AMP-forming) | ATP + CoA + Propionate <=> PPi + AMP + Propionyl-CoA | EC 6.2.1.1, 6.2.1.17; dG'0 -0.1 +/- 0.0 kcal/mol (openTECR); KEGG R00925; MetaCyc PROPIONATE--COA-LIGASE-RXN; BiGG ACS2; Rhea 20373, 20374, 20375, 20376; also called Propionate--CoA ligase; Propionyl-CoA synthetase; acetyl-CoA synthase (propionate); propionate--coa ligase
rxn00675 | Propionyladenylate:CoA propionyltransferase | CoA + Propionyladenylate => AMP + H+ + Propionyl-CoA | EC 6.2.1.1, 6.2.1.17; KEGG R00926; also called Propinol adenylate:CoA ligase (AMP-forming)
rxn00986 | ATP:propanoate adenylyltransferase | PPi + Propionyladenylate => ATP + H+ + Propionate | EC 6.2.1.1, 6.2.1.17; KEGG R01354; also called ATP:propanoate adenyltransferase
rxn27659 | short chain fatty acyl-CoA synthetase | ATP + CoA + Acetate <=> PPi + AMP + Acetyl-CoA | EC 6.2.1.1; dG'0 -1.4 +/- 0.5 kcal/mol (openTECR); KEGG R00235; MetaCyc ACETATE--COA-LIGASE-RXN; BiGG ACS, ACS1, ACSm, ACSp, ACSr; Rhea 23176, 23177, 23178, 23179; also called Acetate thiokinase; Acetate:CoA ligase (AMP-forming); Acetyl-CoA synthase; Acetyl-CoA synthetase; obsolete duplicate of rxn00175, rxn27660, rxn30338
rxn27660 | Acyl-activating enzyme | ATP + CoA + Acetate <=> PPi + AMP + Acetyl-CoA | EC 6.2.1.1; dG'0 -1.4 +/- 0.5 kcal/mol (openTECR); KEGG R00235; MetaCyc ACETATE--COA-LIGASE-RXN; BiGG ACS, ACS1, ACSm, ACSp, ACSr; Rhea 23176, 23177, 23178, 23179; also called Acetate thiokinase; Acetate:CoA ligase (AMP-forming); Acetyl-CoA synthase; Acetyl-CoA synthetase; obsolete duplicate of rxn00175, rxn27659, rxn30338
rxn28088 | Propionyl-CoA synthetase | ATP + CoA + Propionate <=> PPi + AMP + Propionyl-CoA | EC 6.2.1.1, 6.2.1.17; dG'0 -0.1 +/- 0.0 kcal/mol (openTECR); KEGG R00925; MetaCyc PROPIONATE--COA-LIGASE-RXN; BiGG ACS2; Rhea 20373, 20374, 20375, 20376; also called Propanoate:CoA ligase (AMP-forming); Propionate--CoA ligase; acetyl-CoA synthase (propionate); propanoate:CoA ligase (AMP-forming); obsolete duplicate of rxn00674, rxn28089
rxn28089 | Propionate--CoA ligase | ATP + CoA + Propionate <=> PPi + AMP + Propionyl-CoA | EC 6.2.1.1, 6.2.1.17; dG'0 -0.1 +/- 0.0 kcal/mol (openTECR); KEGG R00925; MetaCyc PROPIONATE--COA-LIGASE-RXN; BiGG ACS2; Rhea 20373, 20374, 20375, 20376; also called Propanoate:CoA ligase (AMP-forming); Propionyl-CoA synthetase; acetyl-CoA synthase (propionate); propanoate:CoA ligase (AMP-forming); obsolete duplicate of rxn00674, rxn28088
rxn30338 | acetyl-CoA synthetase | ATP + CoA + Acetate <=> PPi + AMP + Acetyl-CoA | EC 6.2.1.1; dG'0 -1.4 +/- 0.5 kcal/mol (openTECR); KEGG R00235; MetaCyc ACETATE--COA-LIGASE-RXN; BiGG ACS, ACS1, ACSm, ACSp, ACSr; Rhea 23176, 23177, 23178, 23179; also called Acetate thiokinase; Acetate:CoA ligase (AMP-forming); Acetyl-CoA synthase; Acetyl-activating enzyme; obsolete duplicate of rxn00175, rxn27659, rxn27660
rxn31208 | acetyl-CoA synthetase (acetate-CoA ligase), putative | CoA + Acetyl adenylate => AMP + Acetyl-CoA + H+ | EC 6.2.1.1; KEGG R00236; also called Acetyl adenylate:CoA ligase (AMP-forming); acetyl adenylate:CoA acetyltransferase; obsolete duplicate of rxn00176, rxn33484
rxn31212 | acetyl-CoA synthetase (acetate-CoA ligase), putative | PPi + Acetyl adenylate => ATP + Acetate + H+ | EC 6.2.1.1; KEGG R00316; Rhea 58136, 58137, 58138, 58139; also called ATP:acetate adenylyltransferase; obsolete duplicate of rxn00226, rxn32413
rxn31998 | Propionyladenylate:CoA propionyltransferase | CoA + Propionyladenylate => AMP + H+ + Propionyl-CoA | EC 6.2.1.1, 6.2.1.17; KEGG R00926; also called Propinol adenylate:CoA ligase (AMP-forming); obsolete duplicate of rxn00675, rxn35424
rxn32413 | ATP:acetate adenylyltransferase | PPi + Acetyl adenylate => ATP + Acetate + H+ | EC 6.2.1.1; KEGG R00316; Rhea 58136, 58137, 58138, 58139; also called acetyl-CoA synthetase (acetate-CoA ligase), putative; obsolete duplicate of rxn00226, rxn31212
rxn33029 | ATP:propanoate adenyltransferase | PPi + Propionyladenylate => ATP + H+ + Propionate | EC 6.2.1.1, 6.2.1.17; KEGG R01354; also called ATP:propanoate adenylyltransferase; obsolete duplicate of rxn00986, rxn35418
rxn33484 | acetyl adenylate:CoA acetyltransferase | CoA + Acetyl adenylate => AMP + Acetyl-CoA + H+ | EC 6.2.1.1; KEGG R00236; also called Acetyl adenylate:CoA ligase (AMP-forming); acetyl-CoA synthetase (acetate-CoA ligase), putative; obsolete duplicate of rxn00176, rxn31208
rxn33879 | Acetate--CoA Ligase | ATP [inside] + CoA [inside] + Acetate [inside] <=> PPi [inside] + AMP [outside] + Acetyl-CoA [inside] | EC 6.2.1.1; dG'0 -1.4 +/- 0.5 kcal/mol (openTECR)
rxn35418 | ATP:propanoate adenyltransferase | PPi + Propionyladenylate => ATP + H+ + Propionate | EC 6.2.1.1, 6.2.1.17; KEGG R01354; also called ATP:propanoate adenylyltransferase; obsolete duplicate of rxn00986, rxn33029
rxn35424 | propionyladenylate:CoA propionyltransferase | CoA + Propionyladenylate => AMP + H+ + Propionyl-CoA | EC 6.2.1.1, 6.2.1.17; KEGG R00926; also called Propinol adenylate:CoA ligase (AMP-forming); obsolete duplicate of rxn00675, rxn31998
rxn41914 | unnamed reaction | ATP + CoA + Isovaleric acid <=> PPi + AMP + Isovaleryl-CoA | EC 6.2.1.1; dG'0 -2.8 +/- 0.4 kcal/mol (eQuilibrator); MetaCyc RXN-18446; Rhea 46184, 46185, 46186, 46187
rxn00873 | Butanoate:CoA ligase (AMP-forming) | ATP + CoA + Butyrate <=> PPi + AMP + Butyryl-CoA | EC 6.2.1.2, 6.2.1.3; dG'0 -3.2 +/- 1.6 kcal/mol (dGPredictor); KEGG R01176; MetaCyc RXN-19193; Rhea 46172, 46173, 46174, 46175; also called ACS3; FAA1; LCFA synthetase; acid:CoA ligase (AMP-forming)
rxn05829 | Acid:CoA ligase (AMP-forming) | ATP + CoA + Acid <=> PPi + AMP + Acyl-CoA | EC 6.2.1.2; KEGG R00389; not balanced as written (CPDFORMERROR)
rxn19245 | butyryl-coenzyme A synthetase | ATP + CoA + Carboxylates <=> PPi + AMP + H+ + ACYL-COA | EC 6.2.1.2; MetaCyc BUTYRATE--COA-LIGASE-RXN; also called L-(+)-3-hydroxybutyryl CoA ligase; acyl-activating enzyme; butanoate:CoA ligase (AMP-forming); butyrate-CoA ligase
rxn42333 | unnamed reaction | ATP + CoA + 3-acetylpropionic acid <=> PPi + AMP + 4-oxopentanoyl-CoA | EC 6.2.1.2; dG'0 -3.2 +/- 1.6 kcal/mol (dGPredictor); MetaCyc RXN-19185
rxn00947 | Palmitate:CoA ligase (AMP-forming) | ATP + CoA + Palmitate <=> PPi + AMP + Palmitoyl-CoA | EC 6.2.1.3; dG'0 -3.2 +/- 1.6 kcal/mol (dGPredictor); KEGG R01280; MetaCyc RXN-7904, RXN-9623; BiGG FAA1_3, FAA3_1, FAA4_1, FACOAL160, FACOAL160p, FAT1_1; Rhea 30751, 30752, 30753, 30754; also called ACS3; FAA1; LCFA synthetase; Long-chain-fatty-acid--CoA ligase 1
rxn05247 | FACOAL140(ISO) | ATP + CoA + H+ + fa1 <=> PPi + AMP + fa1coa | EC 6.2.1.3; also called fatty-acid--CoA ligase (Iso-C14:0)
rxn05248 | FACOAL150(anteiso) | ATP + CoA + H+ + fa4 <=> PPi + AMP + fa4coa | EC 6.2.1.3; also called fatty-acid--CoA ligase (anteiso-C15:0)
rxn05249 | FACOAL150(ISO) | ATP + CoA + H+ + fa3 <=> PPi + AMP + fa3coa | EC 6.2.1.3; also called fatty-acid--CoA ligase (Iso-C15:0)
rxn05250 | FACOAL160(ISO) | ATP + CoA + H+ + fa6 <=> PPi + AMP + fa6coa | EC 6.2.1.3; also called fatty-acid--CoA ligase (Iso-C16:0)
rxn05251 | FACOAL170(anteiso) | ATP + CoA + H+ + fa12 <=> PPi + AMP + fa12coa | EC 6.2.1.3; also called fatty-acid--CoA ligase (anteiso-C17:0)
rxn05252 | FACOAL170(ISO) | ATP + CoA + H+ + fa11 <=> PPi + AMP + fa11coa | EC 6.2.1.3; also called fatty-acid--CoA ligase (Iso-C17:0)
rxn05736 | acyl-coenzyme A ligase | ATP + CoA + Myristic acid <=> PPi + AMP + Myristoyl-CoA | EC 6.2.1.3; dG'0 -3.2 +/- 1.6 kcal/mol (dGPredictor); MetaCyc RXN-7904; BiGG FAA1_2, FACOAL140, FACOAL140p; Rhea 33619, 33620, 33621, 33622; also called ACS3; FAA1; LCFA synthetase; Long-chain-fatty-acid--CoA ligase 1
rxn05830 | Long-chain carboxylate:CoA ligase (AMP-forming) | ATP + CoA + Long-chain carboxylate <=> PPi + AMP + Acyl-CoA | EC 6.2.1.3; KEGG R00390; not balanced as written (MI:C:-2/H:-5|CI:-1)
rxn08448 | fatty-acid-CoA ligase (decanoate transport via vectoral Co-A coupling) | ATP [inside] + CoA [inside] + H+ [inside] + Decanoate [outside] <=> PPi [inside] + AMP [inside] + H+ [outside] + Decanoyl-CoA [inside] | EC 6.2.1.3; dG'0 -3.2 +/- 1.6 kcal/mol (dGPredictor); BiGG FACOAL100t2pp
rxn08449 | fatty-acid-CoA ligase (dodecanoate transport via vectoral Co-A coupling) | ATP [inside] + CoA [inside] + H+ [inside] + ddca [outside] <=> PPi [inside] + AMP [inside] + H+ [outside] + Lauroyl-CoA [inside] | EC 6.2.1.3; dG'0 -3.2 +/- 1.6 kcal/mol (dGPredictor); BiGG FACOAL120t2pp
rxn08450 | fatty-acid-CoA ligase (tetradecanoate transport via vectoral Co-A coupling) | ATP [inside] + CoA [inside] + H+ [inside] + Myristic acid [outside] <=> PPi [inside] + AMP [inside] + H+ [outside] + Myristoyl-CoA [inside] | EC 6.2.1.3; dG'0 -3.2 +/- 1.6 kcal/mol (dGPredictor); BiGG FACOAL140t2pp
rxn08451 | fatty-acid-CoA ligase (tetradecenoate transport via vectoral Co-A coupling) | ATP [inside] + CoA [inside] + H+ [inside] + tetradecenoate [outside] <=> PPi [inside] + AMP [inside] + Tetradecenoyl-CoA [inside] | EC 6.2.1.3; BiGG FACOAL141t2pp
rxn08452 | fatty-acid-CoA ligase (hexadecanoate transport via vectoral Co-A coupling) | ATP [inside] + CoA [inside] + H+ [inside] + Palmitate [outside] <=> PPi [inside] + AMP [inside] + H+ [outside] + Palmitoyl-CoA [inside] | EC 6.2.1.3; dG'0 -3.2 +/- 1.6 kcal/mol (dGPredictor); BiGG FACOAL160t2pp
rxn08453 | fatty-acid-CoA ligase (hexadecenoate transport via vectoral Co-A coupling) | ATP [inside] + CoA [inside] + H+ [inside] + hexadecenoate [outside] <=> PPi [inside] + AMP [inside] + Hexadecenoyl-CoA [inside] | EC 6.2.1.3; BiGG FACOAL161t2pp
rxn08454 | fatty-acid-CoA ligase (octadecanoate transport via vectoral Co-A coupling) | ATP [inside] + CoA [inside] + H+ [inside] + ocdca [outside] <=> PPi [inside] + AMP [inside] + H+ [outside] + strcoa [inside] | EC 6.2.1.3; dG'0 -3.2 +/- 1.6 kcal/mol (dGPredictor); BiGG FACOAL180t2pp
rxn08455 | fatty-acid-CoA ligase (octadecenoate transport via vectoral Co-A coupling) | ATP [inside] + CoA [inside] + H+ [inside] + octadecenoate [outside] <=> PPi [inside] + AMP [inside] + Octadecenoyl-CoA [inside] | EC 6.2.1.3; BiGG FACOAL181t2pp
rxn08456 | fatty-acid-CoA ligase (hexanoate transport via vectoral Co-A coupling) | ATP [inside] + CoA [inside] + H+ [inside] + Hexanoate [outside] <=> PPi [inside] + AMP [inside] + H+ [outside] + Hexanoyl-CoA [inside] | EC 6.2.1.3; dG'0 -3.2 +/- 1.6 kcal/mol (dGPredictor); BiGG FACOAL60t2pp
rxn08457 | fatty-acid-CoA ligase (octanoate transport via vectoral Co-A coupling) | ATP [inside] + CoA [inside] + H+ [inside] + octanoate [outside] <=> PPi [inside] + AMP [inside] + H+ [outside] + Octanoyl-CoA [inside] | EC 6.2.1.3; dG'0 -3.2 +/- 1.6 kcal/mol (dGPredictor); BiGG FACOAL80t2pp
rxn09444 | octanoyl-CoA ligase | ATP + CoA + octanoate <=> PPi + AMP + Octanoyl-CoA | EC 6.2.1.3; dG'0 -3.2 +/- 1.6 kcal/mol (dGPredictor); MetaCyc R223-RXN; BiGG FACOAL80, FACOAL80p; Rhea 33631, 33632, 33633, 33634; also called acyl coa transferase (c8:0); fatty-acid--CoA ligase (octanoate)
rxn09447 | fatty-acid--CoA ligase (octadecynoate) | ATP + CoA + H+ + octadecynoate <=> PPi + AMP + Octadecynoyl-CoA | EC 6.2.1.3; BiGG FACOAL182
rxn09449 | acyl-coenzyme A ligase | ATP + CoA + ocdca <=> PPi + AMP + strcoa | EC 6.2.1.3; dG'0 -3.2 +/- 1.6 kcal/mol (dGPredictor); MetaCyc RXN-16380, RXN-7904; BiGG FACOAL180; Rhea 33615, 33616, 33617, 33618; also called ACS3; FAA1; LCFA synthetase; acyl coa transferase (c18:0)
rxn09452 | acyl-coenzyme A ligase | ATP + CoA + ddca <=> PPi + AMP + Lauroyl-CoA | EC 6.2.1.3; dG'0 -3.2 +/- 1.6 kcal/mol (dGPredictor); MetaCyc RXN-16393; BiGG FAA1_1, FAA2_2, FACOAL120p; Rhea 33623, 33624, 33625, 33626; also called ACS3; FAA1; LCFA synthetase; Long-chain-fatty-acid--CoA ligase 1
rxn09453 | RXN-13614.c | ATP + CoA + Decanoate <=> PPi + AMP + Decanoyl-CoA | EC 6.2.1.3; dG'0 -3.2 +/- 1.6 kcal/mol (dGPredictor); MetaCyc RXN-13614; BiGG FAA2_1, FACOAL100p; Rhea 33627, 33628, 33629, 33630; also called Long-chain-fatty-acid--CoA ligase 2; acyl coa transferase (c10:0); fatty-acid--CoA ligase (decanoate)
rxn10019 | fatty-acid--CoA ligase (Iso-C16:1) | ATP + CoA + Fatty acid (Iso-C16:1) <=> PPi + AMP + Iso-C16:1 CoA | EC 6.2.1.3